Reaction: ATP(4-) (CHEBI:30616) + water (CHEBI:15377) => ADP(3-) (CHEBI:456216) + hydron (CHEBI:15378) + hydrogenphosphate (CHEBI:43474)

Mechanism proposal 1 (rating 3 of 3): Once ATP has bound to the enzyme, hydrolysis proceeds through the attack of a water molecule, activated by Lys 71, on the gamma phosphate of ATP. This results in a pentavalent phosphate transition state, stabilised by Mg2+ at the active site, which collapses to release ADP and Pi. In addition, there are two potassium ions that are bound at the active site. One of these coordinates the gamma phosphate, and one binds the beta phosphate of ATP. Thus both are able to assist in the stabilisation of the transition state and the formation of the products, so accelerate the rate of reaction.
Step 1. 
References: (PMID:7836458); (PMID:9585559); (PMID:8175707); (PMID:8663302); (PMID:29300467); (PMID:17177430)

Catalytic residues:
- Asp199 (Asp199 in PDB 1kaz chain A, CATH 3.30.420.40): 
- Asp10 (Asp10 in PDB 1kaz chain A, CATH 3.30.420.40): 
- Glu175 (Glu175 in PDB 1kaz chain A, CATH 3.30.420.40): 
- Lys71 (Glu71 in PDB 1kaz chain A, CATH 3.30.30.30): enhance reactivity

The enzyme is adenosinetriphosphatase (EC 3.6.1.3), M-CSA entry 656. Reference protein: HSPA8 (P19120) of Bos taurus (Bovine).
Heat shock chaperone 70 (Hsc70) is a molecular chaperone of the 70 kilodalton heat shock protein family. It is thought to facilitate protein folding by binding to nascent or misfolding segments of peptide, thus preventing their aggregation. The peptide binding activity is regulated by ATP binding and hydrolysis: with ADP bound Hsc70 binds peptides tightly, but when ATP binds it releases them. The ATPase domain of Hsc70 is located at the N-terminus of the protein and can be isolated as an independent, fully functional entity by proteolysis of the complete protein or as a recombinant expression product.
